A human signalling or metabolic network element (an asterisk marks a variant)

## Definition
nLc4Cer -- B3GALNT1*P -> PX2

## Steps
1) nLc4Cer (Paragloboside) is converted or moved to PX2 by B3GALNT1*P (B3GALNT1*).

## Variants
8706v1 (B3GALNT1*P)  B3GALNT1 P+ allele

## Metabolites
Paragloboside (nLc4Cer) (G00050)
PX2 (G00889)

## Genes
B3GALNT1; beta-1,3-N-acetylgalactosaminyltransferase 1 (globoside blood group) (GeneID 8706)

This network is PX2 antigen biosynthesis.
KEGG network element N01677, Homo sapiens
Type: Reference

## Network maps
Blood group carbohydrate antigen biosynthesis (nt06035)

## Pathways
Glycosphingolipid biosynthesis - lacto and neolacto series (hsa00601)

## References
Westman JS et al. Identification of the Molecular and Genetic Basis of PX2, a Glycosphingolipid Blood Group Antigen Lacking on Globoside-deficient Erythrocytes. J Biol Chem 290:18505-18 (2015) doi:10.1074/jbc.M115.655308
